UDP-N-acetyl-alpha-D-glucosamine biosynthesis in Sinorhizobium medicae (strain WSM419) (Ensifer medicae)

Class: Nucleotide-sugar biosynthesis

Sub-pathway: N-acetyl-alpha-D-glucosamine 1-phosphate from alpha-D-glucosamine 6-phosphate (route II)
Step 2 of 2: Bifunctional protein GlmU, gene glmU (Smed_1405), UniProt A6U9C1, EC 2.7.7.23, 2.3.1.157
  alpha-D-glucosamine 1-phosphate + acetyl-CoA = N-acetyl-alpha-D-glucosamine 1-phosphate + CoA + H(+) [RHEA:13725]
  N-acetyl-alpha-D-glucosamine 1-phosphate + UTP + H(+) = UDP-N-acetyl-alpha-D-glucosamine + diphosphate [RHEA:13509]
  Cofactors: Mg(2+)
  Location: Cytoplasm
  Evidence for the pathway: by sequence model

Sub-pathway: UDP-N-acetyl-alpha-D-glucosamine from N-acetyl-alpha-D-glucosamine 1-phosphate
Step 1 of 1: Bifunctional protein GlmU, gene glmU (Smed_1405), UniProt A6U9C1, EC 2.7.7.23, 2.3.1.157
  alpha-D-glucosamine 1-phosphate + acetyl-CoA = N-acetyl-alpha-D-glucosamine 1-phosphate + CoA + H(+) [RHEA:13725]
  N-acetyl-alpha-D-glucosamine 1-phosphate + UTP + H(+) = UDP-N-acetyl-alpha-D-glucosamine + diphosphate [RHEA:13509]
  Cofactors: Mg(2+)
  Location: Cytoplasm
  Evidence for the pathway: by sequence model
